# Retinoic acid receptor RXR

Organism: Homo sapiens

## Reactions it takes part in
 => Retinoic acid receptor RXR

## Regulation
[Retinoic acid receptor RXR] activates (+) Hydroxymethylglutaryl-CoA synthase, mitochondrial

## Subunits
Retinoic acid receptor RXR-alpha (RXRA, UniProt P19793). Nuclear hormone receptor. Involved in the retinoic acid response pathway. Binds 9-cis retinoic acid (9C-RA). ARF6 acts as a key regulator of the tissue-specific adipocyte P2 (aP2) enhancer
Retinoic acid receptor RXR-beta (RXRB, UniProt P28702). Nuclear hormone receptor. Involved in the retinoic acid response pathway. Binds 9-cis retinoic acid (9C-RA)
Retinoic acid receptor RXR-gamma (RXRG, UniProt P48443). Nuclear hormone receptor. Involved in the retinoic acid response pathway. Binds 9-cis retinoic acid (9C-RA)